Phenol
Gallus gallus, Comparative Toxicogenomics Database, MeSH D019800

Phenol results in decreased activity of protein:
- MYB (PMID 15541759)
